MNXR133179: chitin deacetylase

Reaction: beta-1,4-Hexa-(N-acetyl-D-glucosamine) (MNXM167261) + H2O (WATER) = beta-1,4-Penta-(N-acetyl-D-glucosaminyl)-D-glucosamine (MNXM167263) + acetate (MNXM26)
Not balanced or not checked.
Compounds:
- beta-1,4-Hexa-(N-acetyl-D-glucosamine) (MNXM167261; sabiorkM:21194)
- H2O (WATER; mnx:WATER), H2O, charge 0, SMILES [H]O[H]
- beta-1,4-Penta-(N-acetyl-D-glucosaminyl)-D-glucosamine (MNXM167263; sabiorkM:21196)
- acetate (MNXM26; chebi:30089), C2H3O2, charge -1, SMILES CC(=O)[O-]
EC numbers: 3.5.1.41 (chitin deacetylase)

The same reaction in each source database:
- SABIO-RK 7089: H2O + beta-1,4-Hexa-(N-acetyl-D-glucosamine) = Acetate + beta-1,4-Penta-(N-acetyl-D-glucosaminyl)-D-glucosamine
